MNXR189609: Phylloquinone, hydrogen-donor:oxygen oxidoreductase (2,3-epoxidizing)

Reaction: AH2 + phylloquinone + O2 = 2,3-epoxyphylloquinone + A + H2O
Not balanced or not checked.
Compounds:
- AH2 (MNXM1102421; seedM:cpd11610)
- phylloquinone (MNXM1364296; chebi:18067), C31H46O2, charge 0, SMILES CC1=C(C/C=C(\C)CCC[C@H](C)CCC[C@H](C)CCCC(C)C)C(=O)C2=C(C=CC=C2)C1=O
- O2 (MNXM735438; chebi:15379), O2, charge 0, SMILES O=O
- 2,3-epoxyphylloquinone (MNXM1370934; chebi:15759), C31H46O3, charge 0, SMILES C/C(=C\CC12OC1(C)C(=O)C1=C(C=CC=C1)C2=O)CCC[C@H](C)CCC[C@H](C)CCCC(C)C
- A (MNXM35; chebi:13193), H4*, charge 0, SMILES [H][*]([H])([H])[H]
- H2O (WATER; mnx:WATER), H2O, charge 0, SMILES [H]O[H]
EC numbers: 1.14.99.20 (phylloquinone monooxygenase (2,3-epoxidizing))

The same reaction in each source database:
- ModelSEED rxn06395 (Phylloquinone, hydrogen-donor:oxygen oxidoreductase (2,3-epoxidizing); (2,3-epoxidizing); Phylloquinone, hydrogen-donor:oxygen oxidoreductase; R03510): O2 + Vitamin K1 + AH2 = H2O + Vitamin K1 oxide + A
